dGTPase
Rhea reaction RHEA:15193

Enzyme classification: EC 3.1.5.1, dGTPase
Equation: dGTP + H2O = 2'-deoxyguanosine + triphosphate + H(+)
Left side:
- dGTP [dGTP(4−)]: CHEBI:61429; formula C10H12N5O13P3, charge -4; SMILES Nc1nc2c(ncn2[C@H]2C[C@H](O)[C@@H](COP(=O)([O-])OP(=O)([O-])OP(=O)([O-])[O-])O2)c(=O)[nH]1
- H2O [water]: CHEBI:15377; formula H2O, charge 0; SMILES O
Right side:
- 2'-deoxyguanosine: CHEBI:17172; formula C10H13N5O4, charge 0; SMILES Nc1nc2c(ncn2[C@H]2C[C@H](O)[C@@H](CO)O2)c(=O)[nH]1
- triphosphate [triphosphate(5−)]: CHEBI:18036; formula O10P3, charge -5; SMILES O=P([O-])([O-])OP(=O)([O-])OP(=O)([O-])[O-]
- H(+) [hydron]: CHEBI:15378; formula H, charge 1; SMILES [H+]
Reaction SMILES (left to right): N/C1=N/C2=C(N=CN2[C@H]2C[C@H](O)[C@@H](COP(=O)([O-])OP(=O)([O-])OP(=O)([O-])[O-])O2)C(=O)N1.[H]O[H]>>NC1=NC2=C(N=CN2[C@H]2C[C@H](O)[C@@H](CO)O2)C(=O)N1.O=P([O-])([O-])OP(=O)([O-])OP(=O)([O-])[O-].[H+]
Status: approved, chemically balanced.
Gene Ontology function: GO:0008832 dGTPase activity
Cross-references: EcoCyc DGTPTRIPHYDRO-RXN; MetaCyc DGTPTRIPHYDRO-RXN; KEGG R01856
Specific form of: a 2'-deoxyribonucleoside 5'-triphosphate + H2O = a 2'-deoxyribonucleoside + triphosphate + H(+) (RHEA:46148)

Enzymes curated in Swiss-Prot (60 proteins, 59 organisms):
- Escherichia coli (strain K12): dgt, Deoxyguanosinetriphosphate triphosphohydrolase (P15723; experimental; PMID:2826481)
- Homo sapiens (Human): SAMHD1, Deoxynucleoside triphosphate triphosphohydrolase SAMHD1 (Q9Y3Z3; physiological direction left-to-right; experimental; PMID:22056990, PMID:22069334, PMID:23601106, PMID:24217394, PMID:26294762, PMID:26431200, PMID:29379009, PMID:29670289, PMID:31291580)
- Mus musculus (Mouse): Samhd1, Deoxynucleoside triphosphate triphosphohydrolase SAMHD1 (Q60710; physiological direction left-to-right; experimental; PMID:29379009, PMID:31548683)
- Bos taurus (Bovine): SAMHD1, Deoxynucleoside triphosphate triphosphohydrolase SAMHD1 (Q0VCA5; physiological direction left-to-right; by similarity)
- Citrobacter koseri (strain ATCC BAA-895 / CDC 4225-83 / SGSC4696): dgt, Deoxyguanosinetriphosphate triphosphohydrolase (A8ALC8; by sequence model)
- Cronobacter sakazakii (strain ATCC BAA-894) (Enterobacter sakazakii): dgt, Deoxyguanosinetriphosphate triphosphohydrolase (A7MGS4; by sequence model)
- Danio rerio (Zebrafish) (Brachydanio rerio): samhd1, Deoxynucleoside triphosphate triphosphohydrolase SAMHD1 (Q502K2; physiological direction left-to-right; by similarity)
- Enterobacter sp. (strain 638): dgt, Deoxyguanosinetriphosphate triphosphohydrolase (A4W6Q7; by sequence model)
- Escherichia coli (strain 55989 / EAEC): dgt, Deoxyguanosinetriphosphate triphosphohydrolase (B7LGM2; by sequence model)
- Escherichia coli (strain ATCC 8739 / DSM 1576 / NBRC 3972 / NCIMB 8545 / WDCM 00012 / Crooks): dgt, Deoxyguanosinetriphosphate triphosphohydrolase (B1IQI0; by sequence model)
- Escherichia coli (strain K12 / DH10B): dgt, Deoxyguanosinetriphosphate triphosphohydrolase (B1XD30; by sequence model)
- Escherichia coli (strain K12 / MC4100 / BW2952): dgt, Deoxyguanosinetriphosphate triphosphohydrolase (C4ZRQ3; by sequence model)
- Escherichia coli (strain SE11): dgt, Deoxyguanosinetriphosphate triphosphohydrolase (B6HZD6; by sequence model)
- Escherichia coli (strain SMS-3-5 / SECEC): dgt, Deoxyguanosinetriphosphate triphosphohydrolase (B1LGW3; by sequence model)
- Escherichia coli (strain UTI89 / UPEC): dgt, Deoxyguanosinetriphosphate triphosphohydrolase (Q1RG28; by sequence model)
- Escherichia coli O127:H6 (strain E2348/69 / EPEC): dgt, Deoxyguanosinetriphosphate triphosphohydrolase (B7UIK7; by sequence model)
- Escherichia coli O139:H28 (strain E24377A / ETEC): dgt, Deoxyguanosinetriphosphate triphosphohydrolase (A7ZHQ2; by sequence model)
- Escherichia coli O157:H7: dgt, Deoxyguanosinetriphosphate triphosphohydrolase (Q8X8Y9; by sequence model)
- Escherichia coli O157:H7 (strain EC4115 / EHEC): dgt, Deoxyguanosinetriphosphate triphosphohydrolase (B5Z0E0; by sequence model)
- Escherichia coli O17:K52:H18 (strain UMN026 / ExPEC): dgt, Deoxyguanosinetriphosphate triphosphohydrolase (B7N829; by sequence model)
- Escherichia coli O1:K1 / APEC: dgt, Deoxyguanosinetriphosphate triphosphohydrolase (A1A7K6; by sequence model)
- Escherichia coli O45:K1 (strain S88 / ExPEC): dgt, Deoxyguanosinetriphosphate triphosphohydrolase (B7MBE3; by sequence model)
- Escherichia coli O6:H1 (strain CFT073 / ATCC 700928 / UPEC): dgt, Deoxyguanosinetriphosphate triphosphohydrolase (Q8FL13; by sequence model)
- Escherichia coli O6:K15:H31 (strain 536 / UPEC): dgt, Deoxyguanosinetriphosphate triphosphohydrolase (Q0TLH1; by sequence model)
- Escherichia coli O7:K1 (strain IAI39 / ExPEC): dgt, Deoxyguanosinetriphosphate triphosphohydrolase (B7NIC3; by sequence model)
- Escherichia coli O8 (strain IAI1): dgt, Deoxyguanosinetriphosphate triphosphohydrolase (B7M1A1; by sequence model)
- Escherichia coli O81 (strain ED1a): dgt, Deoxyguanosinetriphosphate triphosphohydrolase (B7MP22; by sequence model)
- Escherichia coli O9:H4 (strain HS): dgt, Deoxyguanosinetriphosphate triphosphohydrolase (A7ZWA8; by sequence model)
- Escherichia fergusonii (strain ATCC 35469 / DSM 13698 / CCUG 18766 / IAM 14443 / JCM 21226 / LMG 7866 / NBRC 102419 / NCTC 12128 / CDC 0568-73): dgt, Deoxyguanosinetriphosphate triphosphohydrolase (B7LWC1; by sequence model); dgt, Deoxyguanosinetriphosphate triphosphohydrolase (Q59435; by sequence model)
- Gallus gallus (Chicken): SAMHD1, Deoxynucleoside triphosphate triphosphohydrolase SAMHD1 (Q5ZJL9; physiological direction left-to-right; by similarity)
- Klebsiella pneumoniae subsp. pneumoniae (strain ATCC 700721 / MGH 78578): dgt, Deoxyguanosinetriphosphate triphosphohydrolase (A6T4W4; by sequence model)
- Klebsiella variicola (strain 342) (Klebsiella pneumoniae): dgt, Deoxyguanosinetriphosphate triphosphohydrolase (B5Y1K9; by sequence model)
- Pseudomonas aeruginosa (strain ATCC 15692 / DSM 22644 / CIP 104116 / JCM 14847 / LMG 12228 / 1C / PRS 101 / PAO1): dgt, Probable deoxyguanosinetriphosphate triphosphohydrolase (Q9I4L1; by sequence model)
- Salmonella arizonae (strain ATCC BAA-731 / CDC346-86 / RSK2980): dgt, Deoxyguanosinetriphosphate triphosphohydrolase (A9MPK1; by sequence model)
- Salmonella choleraesuis (strain SC-B67): dgt, Deoxyguanosinetriphosphate triphosphohydrolase (Q57T47; by sequence model)
- Salmonella enteritidis PT4 (strain P125109): dgt, Deoxyguanosinetriphosphate triphosphohydrolase (B5R3H2; by sequence model)
- Salmonella gallinarum (strain 287/91 / NCTC 13346): dgt, Deoxyguanosinetriphosphate triphosphohydrolase (B5RHE6; by sequence model)
- Salmonella paratyphi A (strain AKU_12601): dgt, Deoxyguanosinetriphosphate triphosphohydrolase (B5BL88; by sequence model)
- Salmonella paratyphi A (strain ATCC 9150 / SARB42): dgt, Deoxyguanosinetriphosphate triphosphohydrolase (Q5PD54; by sequence model)
- Salmonella schwarzengrund (strain CVM19633): dgt, Deoxyguanosinetriphosphate triphosphohydrolase (B4TXR2; by sequence model)
- Salmonella typhi: dgt, Deoxyguanosinetriphosphate triphosphohydrolase (Q8Z9B1; by sequence model)
- Salmonella typhimurium (strain LT2 / SGSC1412 / ATCC 700720): dgt, Deoxyguanosinetriphosphate triphosphohydrolase (P40733; by sequence model)
- Serratia proteamaculans (strain 568): dgt, Deoxyguanosinetriphosphate triphosphohydrolase (A8G9V4; by sequence model)
- Shigella boydii: dgt, Deoxyguanosinetriphosphate triphosphohydrolase (Q59827; by sequence model)
- Shigella boydii serotype 18 (strain CDC 3083-94 / BS512): dgt, Deoxyguanosinetriphosphate triphosphohydrolase (B2U304; by sequence model)
- Shigella boydii serotype 4 (strain Sb227): dgt, Deoxyguanosinetriphosphate triphosphohydrolase (Q325X9; by sequence model)
- Shigella flexneri: dgt, Deoxyguanosinetriphosphate triphosphohydrolase (Q83MD6; by sequence model)
- Shigella flexneri serotype 5b (strain 8401): dgt, Deoxyguanosinetriphosphate triphosphohydrolase (Q0T846; by sequence model)
- Xenopus laevis (African clawed frog): samhd1, Deoxynucleoside triphosphate triphosphohydrolase SAMHD1 (Q6INN8; physiological direction left-to-right; by similarity)
- Yersinia enterocolitica serotype O:8 / biotype 1B (strain NCTC 13174 / 8081): dgt, Deoxyguanosinetriphosphate triphosphohydrolase (A1JJQ7; by sequence model)
- Yersinia pestis: dgt, Deoxyguanosinetriphosphate triphosphohydrolase (Q8ZBM5; by sequence model)
- Yersinia pestis (strain Pestoides F): dgt, Deoxyguanosinetriphosphate triphosphohydrolase (A4TPX3; by sequence model)
- Yersinia pestis bv. Antiqua (strain Angola): dgt, Deoxyguanosinetriphosphate triphosphohydrolase (A9R1D9; by sequence model)
- Yersinia pestis bv. Antiqua (strain Antiqua): dgt, Deoxyguanosinetriphosphate triphosphohydrolase (Q1C3X8; by sequence model)
- Yersinia pestis bv. Antiqua (strain Nepal516): dgt, Deoxyguanosinetriphosphate triphosphohydrolase (Q1CLU0; by sequence model)
- Yersinia pseudotuberculosis serotype I (strain IP32953): dgt, Deoxyguanosinetriphosphate triphosphohydrolase (Q66EE5; by sequence model)
- Yersinia pseudotuberculosis serotype IB (strain PB1/+): dgt, Deoxyguanosinetriphosphate triphosphohydrolase (B2K554; by sequence model)
- Yersinia pseudotuberculosis serotype O:1b (strain IP 31758): dgt, Deoxyguanosinetriphosphate triphosphohydrolase (A7FM03; by sequence model)
- Yersinia pseudotuberculosis serotype O:3 (strain YPIII): dgt, Deoxyguanosinetriphosphate triphosphohydrolase (B1JK16; by sequence model)

Literature: PMID:31019074, PMID:26294762, PMID:2826481, PMID:13563461, PMID:35811061, PMID:22069334
